Cebpz (CCAAT/enhancer binding protein zeta)
Mus musculus, TRRUST v2

Content: regulatory links found by sentence-based text mining and checked by hand

Activated targets (1):
- Hspa1b (heat shock protein family A (Hsp70) member 1B): PMID 17251428
